A KEGG ortholog group

Pathways:
* Two-component system (map02020)

Functional classification:
* KEGG Orthology (KO) > Brite Hierarchies > Protein families: metabolism > Protein kinases
* KEGG Orthology (KO) > Brite Hierarchies > Protein families: signaling and cellular processes > Two-component system
* Enzymes > 2. Transferases > 2.7  Transferring phosphorus-containing groups > 2.7.13  Protein-histidine kinases > 2.7.13.3  histidine kinase
* Protein kinases > Histidine kinases > CitB family [OT]
* Two-component system > CitB family > CitA-CitB (citrate fermentation)

The ortholog described above: two-component system, CitB family, cit operon sensor histidine kinase CitA
KEGG ortholog K07700
Symbol: dpiB, citA
EC: 2.7.13.3

Genes in model organisms:
* Escherichia coli K-12 MG1655: dpiB

Cross-references:
* COG: COG3290
* GO: 0000155

References:
* Ingmer H et al. Destabilized inheritance of pSC101 and other Escherichia coli plasmids by DpiA, a novel two-component system regulator. Mol Microbiol 29:49-59 (1998) PMID:9701802 [E.coli]
